Gpr12 (MGI:MGI:101909)
Organism: Mus musculus
Type: Gene Ontology causal activity model

Annotated activities:
- Gpr12 acts causally upstream of or within G protein-coupled receptor signaling pathway [PMID 12574419]
- Gpr12 acts causally upstream of or within intracellular calcium ion homeostasis [PMID 12574419]
- Gpr12 has phosphatidylcholine binding [PMID 12574419]